Reaction class: C1c-C4a:C2b-*:C1b+O1a-C1b+O4a
KEGG reaction class RC00574 (atom-type changes at the reaction centre, the different atoms and the matched atoms)

## Substrate-product pairs
Succinate semialdehyde / 2,4-Dihydroxyhept-2-enedioate

## Reactions
Succinate semialdehyde + Pyruvate <=> 2,4-Dihydroxyhept-2-enedioate (R01647)

## Pathways
Tyrosine metabolism (rn00350)
Metabolic pathways (rn01100)
Microbial metabolism in diverse environments (rn01120)

## Orthologs
4-hydroxy-2-oxoheptanedioate aldolase [EC:4.1.2.52] (K02510)
